Pathway: glycerol degradation via glycerol kinase pathway
Organism: Halorhodospira halophila (strain DSM 244 / SL1) (Ectothiorhodospira halophila (strain DSM 244 / SL1))

Class: Polyol metabolism

Sub-pathway: sn-glycerol 3-phosphate from glycerol
Step 1 of 1: Glycerol kinase, gene glpK (Hhal_0078), UniProt A1WT61, EC 2.7.1.30
  glycerol + ATP = sn-glycerol 3-phosphate + ADP + H(+) [RHEA:21644]
  Regulation: Inhibited by fructose 1,6-bisphosphate (FBP).
  Evidence for the pathway: by sequence model
